MNXR122383: (-)-alpha-cedrene synthase

Reaction: diphosphate (MNXM11) + (-)-alpha-cedrene (MNXM1364624) = (2E,6E)-farnesyl diphosphate (MNXM1363833)
Mass and charge balanced.
EC numbers: 4.2.3; 4.2.3.-

The same reaction in each source database:
- MetaCyc RXN-8585 ((-)-alpha-cedrene synthase): (2E,6E)-farnesyl diphosphate => (-)-alpha-cedrene + diphosphate
- Rhea 68536: (2E,6E)-farnesyl diphosphate = (-)-alpha-cedrene + diphosphate
- ModelSEED rxn25013 ((-)-alpha-cedrene synthase; RXN-8585.c): Farnesyldiphosphate = PPi + H+ + alpha-Cedrene
